Terf2 (MGI:MGI:1195972)
Organism: Mus musculus
Type: Gene Ontology causal activity model

Annotated activities:
- Terf2 acts causally upstream of or within telomere maintenance [mutant phenotype: PMID 15010310]
- Terf2 acts causally upstream of or within protection from non-homologous end joining at telomere (occurs in fibroblast) [direct assay: PMID 15968270]
- Terf2 acts causally upstream of or within positive regulation of telomere maintenance [direct assay: PMID 15968270]
- Terf2 acts causally upstream of or within in utero embryonic development [mutant phenotype: PMID 15968270]
Other statements:
- Terf2 (located in chromosome, telomeric region (part of fibroblast)) [direct assay: PMID 15968270]
- Terf2 (located in chromosome, telomeric region (part of spermatocyte)) [direct assay: PMID 17696610]
- Terf2 (located in male germ cell nucleus (part of spermatocyte)) [direct assay: PMID 17696610]
- Terf2 (part of telomere cap complex) [direct assay: PMID 28031483]